MNXR176050: 4-(4-deoxy-alpha-D-galact-4-enuronosyl)-D-galacturonate synthase

Reaction: beta-D-galacturonate + 4-(4-Deoxy-alpha-D-gluc-4-enuronosyl)-D-galacturonate = trigalacturonate + 2 H(+) + H2O
Mass and charge balanced.
EC numbers: 4.2.2.-

The same reaction in each source database:
- ModelSEED rxn21844 (4-(4-deoxy-alpha-D-galact-4-enuronosyl)-D-galacturonate synthase; RXN-11460.c): H2O + trigalacturonate = D-Galacturonate + 4-(4-Deoxy-alpha-D-gluc-4-enuronosyl)-D-galacturonate
